MNXR183881: reaction in the MetaNetX namespace

Reaction: strictosidine aglycone = catharanthine
Not balanced or not checked.
Compounds:
- strictosidine aglycone (MNXM3362; chebi:58012), C21H25N2O4, charge 1, SMILES C=C[C@H]1[C@H](O)OC=C(C(=O)OC)[C@H]1C[C@@H]1[NH2+]CCC2=C1NC1=C2C=CC=C1
- catharanthine (MNXM738262; chebi:142675), C21H25N2O2, charge 1, SMILES CCC1=C[C@@H]2C[NH+]3CCC4=C(NC5=CC=CC=C54)[C@@](C(=O)OC)(C2)[C@@H]13

The same reaction in each source database:
- ModelSEED rxn41145: Strictosidine aglycone = Catharanthine
